GPI1 (SGD:S000003448)
GO-CAM causal activity model. Organism: Saccharomyces cerevisiae S288C.

Annotated activities:
- GPI1 acts in GPI anchor biosynthetic process [PMID 8910381]
Other statements:
- GPI1 (contributes to phosphatidylinositol N-acetylglucosaminyltransferase activity) [PMID 9729469]
- GPI1 (located in endoplasmic reticulum) [PMID 26928762]
- GPI1 (part of glycosylphosphatidylinositol-N-acetylglucosaminyltransferase (GPI-GnT) complex) [PMID 9729469]